Target: SLC26A6
Organism: Homo sapiens
Identifier: Q9BXS9
Protein name: Solute carrier family 26 member 6

Regulation collected from pathway and interaction resources:
1. IRF1 (Interferon regulatory factor 1) induces transcription of SLC26A6 [ExTRI, GEREDB, NTNU.Curated; PMID 18655181, 19940027]
2. hsa-miR-411-3p targets the mRNA of SLC26A6 [miRTarBase; PMID 33772775]
3. Binding partners, no direction known: PDZK1 [HINT, HPRD; PMID 14531806, 30126976]; SLC26A6 [HINT, HuRI; PMID 37351578]

Intercellular roles and location: cell surface, extracellular, intracellular, ion channel, plasma membrane, receptor, transmembrane, transporter